Relations between molecules in a Homo sapiens pathway from PathBank.
These relations were computed from reaction records, so a cited paper may support only one of the underlying steps.

- AGXT catalyses a step that precedes the step catalysed by ALAS1 [PMID 2095458, 6783036]; GATM [PMID 3800397, 6783036]; GCAT [PMID 6783036]; GLDC; SHMT2 [PMID 6783036, 8999870].
- ALAS1 catalyses a step that precedes the step catalysed by ALDH2; DLD [PMID 1429740, 1542694, 1939222, 2095458, 2188967, 2263504 and 19 more].
- ALDH2 catalyses a step that precedes the step catalysed by AGXT, DLD.
- AMT catalyses a step that precedes the step catalysed by DLD; SHMT2 [PMID 6469978, 8505317, 8611185, 9038835, 15355973, 21876188].
- BHMT catalyses a step that precedes the step catalysed by CBS; DMGDH [PMID 6180732, 8798461].
- CBS catalyses a step that precedes the step catalysed by BHMT; CTH [PMID 681363, 6456763, 10052942, 10212249, 11524006, 19261609 and 1 more].
- Each of CTH, MAOA catalyses a step that precedes the step catalysed by SDS.
- DLD catalyses a step that precedes the step catalysed by GCAT [PMID 1542694, 2263504, 10712613, 12372595, 15355973, 16436377]; GLDC.
- DMGDH catalyses a step that precedes the step catalysed by GNMT.
- GAMT catalyses a step that precedes the step catalysed by GNMT [PMID 2001229, 10843803, 11810299].
- GATM catalyses a step that precedes the step catalysed by AGXT, ALAS1, GCAT, GLDC, SHMT2.
- GCAT catalyses a step that precedes the step catalysed by DLD [PMID 1429740, 1542694, 2263504, 2365818, 2914958, 3718468 and 5 more].
- GLDC catalyses a step that precedes the step catalysed by AMT.
- GLYCTK catalyses a step that precedes the step catalysed by PHGDH [PMID 11751922].
- GNMT catalyses a step that precedes the step catalysed by ALAS1, SARDH, SHMT1, SHMT2; GAMT [PMID 2001229, 10843803, 11810299].
- PHGDH catalyses a step that precedes the step catalysed by GLYCTK; PSAT1 [PMID 10713460, 11751922, 12633500, 19235232].
- PSAT1 catalyses a step that precedes the step catalysed by PHGDH; PSPH [PMID 9188776, 9573387, 12213811, 12633500].
- PSPH catalyses a step that precedes the step catalysed by CBS [PMID 681363, 6456763, 9188776, 10052942, 11524006, 12213811 and 1 more]; SDS [PMID 2674117, 9188776, 9573387, 12213811, 18342636]; SHMT1 [PMID 8505317, 8611185, 9038835, 9188776, 9573387, 9753690 and 1 more]; SRR [PMID 9188776, 11054547, 12213811, 12393813, 15193426, 15536068 and 2 more].
- SARDH catalyses a step that precedes the step catalysed by AGXT, GATM, GNMT, SHMT1; GCAT [PMID 2263504, 10444331, 10712613]; GLDC [PMID 1959641, 1993704, 2025283, 10444331, 15355973, 22825317]; SHMT2 [PMID 8505317, 8611185, 9038835, 10444331, 21876188, 22825317].
- SDS catalyses a step that precedes the step catalysed by CBS, SHMT1, SRR.
- SHMT1 catalyses a step that precedes the step catalysed by ALAS1 [PMID 627563, 2095458, 8505317]; CBS [PMID 681363, 8505317, 19531479]; GARS1 [PMID 627563, 3110140, 6795186, 8505317, 9753690, 11802770 and 1 more]; GNMT [PMID 627563, 3110140, 6795186, 8505317, 8611185, 9038835 and 5 more]; SDS [PMID 2674117, 8505317, 8611185, 9038835, 18342636]; SHMT2 [PMID 627563, 8999870]; SRR [PMID 8505317, 11054547].
- SHMT2 catalyses a step that precedes the step catalysed by AGXT [PMID 6783036, 8999870]; AMT [PMID 627563, 6469978, 8505317, 8611185, 9038835, 15355973 and 1 more]; GATM [PMID 3800397, 8999870]; GCAT [PMID 627563, 2263504, 8505317, 8611185, 8999870, 9038835 and 1 more]; GLDC [PMID 627563, 8505317, 8611185, 9038835, 15355973]; GNMT [PMID 8999870]; SHMT1.
- acetyl-CoA is consumed under control of GCAT.
- water is consumed under control of CTH, SHMT1.
- succinyl-CoA is consumed under control of ALAS1.
- S-adenosyl-L-methionine is consumed under control of GNMT [PMID 10843803, 11810299].
- glycine is consumed under control of AGXT, GARS1; ALAS1 [PMID 2263504]; GATM [PMID 8547310]; GCAT [PMID 2263504, 10712613]; GLDC [PMID 15355973]; GNMT [PMID 10843803, 11810299]; SHMT1, SHMT2 [PMID 8505317, 8611185, 9038835].
- sarcosine is consumed under control of GNMT; SARDH [PMID 10444331].
- (6R)-5,10-methylenetetrahydrofolate(2-) is consumed under control of SHMT1, SHMT2 [PMID 8505317, 8611185, 9038835].
- O-phospho-L-serine is consumed under control of PSAT1; PSPH [PMID 9188776, 9573387].
- Each of orotidine 5'-phosphate, L-arginine is consumed under control of GATM.
- Each of NAD(+), dihydrolipoic acid is consumed under control of DLD.
- Each of L-glutamic acid, 2-oxoglutaric acid is consumed under control of PSAT1.
- ammonia is consumed under control of SDS.
- guanidinoacetic acid is consumed under control of GAMT [PMID 2001229, 8651275]; GATM [PMID 8547310].
- S-adenosyl-L-homocysteine is consumed under control of GAMT [PMID 2001229]; GNMT.
- glyoxylic acid is consumed under control of AGXT [PMID 1703535, 2363689, 3416563, 12899834, 15802217].
- 8-[(Aminomethyl)sulfanyl]-6-sulfanyloctanoic acid is consumed under control of AMT.
- L-alanine is consumed under control of AGXT [PMID 1703535, 9038835, 9783918].
- 3-phosphoglyceric acid is consumed under control of GLYCTK, PHGDH.
- L-serine is consumed under control of AGXT [PMID 9783918, 10960483]; CBS, SARS1, SRR; SDS [PMID 2674117]; SHMT1, SHMT2 [PMID 8505317, 8611185, 9038835].
- methylglyoxal is consumed under control of ALDH2.
- homocysteine is consumed under control of BHMT, CBS.
- L-cystathionine is consumed under control of CTH [PMID 10212249, 10727430, 15189131, 19261609].
- N,N-dimethylglycine is consumed under control of DMGDH [PMID 1123190, 10767172].
- glycine betaine is consumed under control of BHMT [PMID 8798461, 9281325, 18230605, 18457970, 23665415].
- aminoacetone is consumed under control of MAOA.
- 5,6,7,8-tetrahydrofolic acid is consumed under control of AMT, SHMT1, SHMT2.
- (R)-lipoic acid is consumed under control of GLDC.
- 3-hydroxypyruvic acid is consumed under control of AGXT.
- 3-phosphonooxypyruvic acid is consumed under control of PHGDH; PSAT1 [PMID 12633500].
- D-glyceric acid is consumed under control of GLYCTK.
- pyruvic acid is consumed under control of AGXT, SDS.
- acetyl-CoA is used to produce Coenzyme A, L-2-amino-3-oxobutanoic acid.
- water is used to produce 2-oxobutanoic acid, 5,6,7,8-tetrahydrofolic acid, L-cysteine, L-serine, ammonia.
- succinyl-CoA is used to produce 5-aminolevulinic acid, Coenzyme A.
- S-adenosyl-L-methionine is used to produce sarcosine [PMID 10843803, 11810299]; S-adenosyl-L-homocysteine [PMID 1528988, 1594447, 1847521, 1965190, 2001229, 2403362 and 29 more].
- glycine is used to produce 5,6,7,8-tetrahydrofolic acid, 8-[(Aminomethyl)sulfanyl]-6-sulfanyloctanoic acid, Coenzyme A, L-alanine, carbon dioxide, glyoxylic acid, orotidine 5'-phosphate; S-adenosyl-L-homocysteine, sarcosine [PMID 10843803, 11810299]; adenosine 5'-monophosphate [PMID 911815, 1874447, 1998498, 2176490, 2785919, 3170595 and 24 more]; guanidinoacetic acid [PMID 8547310]; L-serine [PMID 8505317, 8611185, 9038835]; 5-aminolevulinic acid [PMID 2263504]; L-2-amino-3-oxobutanoic acid [PMID 10712613].
- sarcosine is used to produce S-adenosyl-L-methionine; glycine [PMID 10444331, 10642506]; formaldehyde [PMID 10642506].
- (6R)-5,10-methylenetetrahydrofolate(2-) is used to produce L-serine [PMID 8505317, 8611185, 9038835]; 5,6,7,8-tetrahydrofolic acid.
- O-phospho-L-serine is used to produce 3-phosphonooxypyruvic acid, L-glutamic acid; L-serine [PMID 9188776, 9573387].
- orotidine 5'-phosphate is used to produce L-arginine, glycine.
- Each of NAD(+), dihydrolipoic acid is used to produce (R)-lipoic acid, NADH.
- L-glutamic acid is used to produce 2-oxoglutaric acid, O-phospho-L-serine.
- ammonia is used to produce L-serine.
- guanidinoacetic acid is used to produce L-arginine, S-adenosyl-L-methionine; glycine [PMID 8547310]; creatine [PMID 2001229].
- L-arginine is used to produce guanidinoacetic acid, orotidine 5'-phosphate.
- S-adenosyl-L-homocysteine is used to produce S-adenosyl-L-methionine [PMID 2001229, 2403362, 9380738, 11559542]; creatine, glycine.
- glyoxylic acid is used to produce glycine, pyruvic acid.
- 8-[(Aminomethyl)sulfanyl]-6-sulfanyloctanoic acid is used to produce (6R)-5,10-methylenetetrahydrofolate(2-), ammonia, dihydrolipoic acid.
- L-alanine is used to produce glycine [PMID 1703535, 9038835, 9783918, 15240345]; L-serine, pyruvic acid.
- 3-phosphoglyceric acid is used to produce 3-phosphonooxypyruvic acid, ATP, D-glyceric acid.
- L-serine is used to produce 3-hydroxypyruvic acid, D-serine, ammonia, pyruvic acid, water; (6R)-5,10-methylenetetrahydrofolate(2-), glycine [PMID 8505317, 8611185, 9038835]; adenosine 5'-monophosphate [PMID 911815, 1874447, 1998498, 2176490, 2785919, 3170595 and 23 more]; L-alanine [PMID 6469715, 9783918, 10347152, 10960483]; L-cystathionine [PMID 681363, 9790750].
- methylglyoxal is used to produce pyruvic acid.
- homocysteine is used to produce L-cystathionine, L-methionine, N,N-dimethylglycine, water.
- L-cystathionine is used to produce 2-oxobutanoic acid, ammonia [PMID 10212249, 19261609]; L-cysteine [PMID 10727430, 15189131].
- N,N-dimethylglycine is used to produce formaldehyde, sarcosine [PMID 1123190, 10767172].
- glycine betaine is used to produce L-methionine, N,N-dimethylglycine [PMID 9281325].
- aminoacetone is used to produce ammonia, hydrogen peroxide, methylglyoxal.
- 5,6,7,8-tetrahydrofolic acid is used to produce (6R)-5,10-methylenetetrahydrofolate(2-), ammonia, dihydrolipoic acid, glycine, water.
- (R)-lipoic acid is used to produce 8-[(Aminomethyl)sulfanyl]-6-sulfanyloctanoic acid, carbon dioxide.
- 3-hydroxypyruvic acid is used to produce L-serine, pyruvic acid.
- 2-oxoglutaric acid is used to produce 3-phosphonooxypyruvic acid, L-glutamic acid.
- 3-phosphonooxypyruvic acid is used to produce O-phospho-L-serine [PMID 12633500]; 2-oxoglutaric acid, 3-phosphoglyceric acid.
- D-glyceric acid is used to produce 3-phosphoglyceric acid.
- pyruvic acid is used to produce 3-hydroxypyruvic acid, L-alanine, L-serine, glyoxylic acid.
- L-2-amino-3-oxobutanoic acid is used to produce aminoacetone.
- AGXT controls production of glycine [PMID 1703535, 9038835, 9783918]; 3-hydroxypyruvic acid, L-serine, glyoxylic acid, pyruvic acid; L-alanine [PMID 9783918, 10960483].
- ALAS1 controls production of Coenzyme A; 5-aminolevulinic acid [PMID 2263504].
- ALDH2 controls production of pyruvic acid.
- AMT controls production of (6R)-5,10-methylenetetrahydrofolate(2-) [PMID 15355973]; ammonia [PMID 6469978]; dihydrolipoic acid.
- BHMT controls production of L-methionine, N,N-dimethylglycine [PMID 9281325].
- CBS controls production of water; L-cystathionine [PMID 10052942, 11524006].
- CTH controls production of ammonia [PMID 6456763, 10212249, 11578145, 16037612, 16444005, 17451884 and 2 more]; L-cysteine [PMID 10727430, 15189131]; 2-oxobutanoic acid [PMID 6456763, 10212249, 11578145, 16037612, 16444005, 19261609].
- DLD controls production of (R)-lipoic acid, NADH.
- DMGDH controls production of sarcosine [PMID 1123190, 10767172]; formaldehyde [PMID 1123190, 10767172, 11231903].
- GAMT controls production of S-adenosyl-L-methionine, creatine [PMID 2001229].
- Each of GARS1, SARS1 controls production of adenosine 5'-monophosphate.
- GATM controls production of glycine [PMID 8547310]; L-arginine, orotidine 5'-phosphate; guanidinoacetic acid [PMID 8547310, 9148748, 9218780, 11555793].
- GCAT controls production of Coenzyme A; L-2-amino-3-oxobutanoic acid [PMID 10712613].
- GLDC controls production of 8-[(Aminomethyl)sulfanyl]-6-sulfanyloctanoic acid, carbon dioxide.
- GLYCTK controls production of 3-phosphoglyceric acid, D-glyceric acid.
- GNMT controls production of S-adenosyl-L-methionine, glycine; S-adenosyl-L-homocysteine, sarcosine [PMID 10843803, 11810299].
- MAOA controls production of ammonia [PMID 4398930, 6408492, 8211186, 8515683]; hydrogen peroxide [PMID 2764901, 3996536, 4156831, 4398930, 6408492, 8211186 and 12 more]; methylglyoxal.
- PHGDH controls production of 3-phosphoglyceric acid; 3-phosphonooxypyruvic acid [PMID 19235232].
- PSAT1 controls production of O-phospho-L-serine [PMID 12633500]; 2-oxoglutaric acid, 3-phosphonooxypyruvic acid, L-glutamic acid.
- PSPH controls production of L-serine [PMID 9188776, 9573387].
- SARDH controls production of glycine [PMID 10444331]; formaldehyde [PMID 10444331, 22825317].
- SDS controls production of L-serine, ammonia, pyruvic acid.
- SHMT1 controls production of 5,6,7,8-tetrahydrofolic acid, water; glycine [PMID 627563, 8505317, 8611185, 9038835]; (6R)-5,10-methylenetetrahydrofolate(2-), L-serine [PMID 8505317, 8611185, 9038835].
- SHMT2 controls production of glycine [PMID 627563, 8505317, 8611185, 9038835]; (6R)-5,10-methylenetetrahydrofolate(2-), L-serine [PMID 8505317, 8611185, 9038835]; 5,6,7,8-tetrahydrofolic acid.
- SRR controls production of D-serine [PMID 11054547, 12393813, 15193426, 15536068, 20106978, 24795622].
- Each of acetyl-CoA, succinyl-CoA reacts with glycine.
- water reacts with (6R)-5,10-methylenetetrahydrofolate(2-), L-cystathionine, glycine.
- S-adenosyl-L-methionine reacts with glycine [PMID 10843803, 11810299].
- glycine reacts with (6R)-5,10-methylenetetrahydrofolate(2-) [PMID 8505317, 8611185, 9038835]; (R)-lipoic acid, L-arginine, pyruvic acid.
- Each of sarcosine, guanidinoacetic acid reacts with S-adenosyl-L-homocysteine.
- O-phospho-L-serine reacts with 2-oxoglutaric acid.
- orotidine 5'-phosphate reacts with guanidinoacetic acid.
- NAD(+) reacts with dihydrolipoic acid.
- L-glutamic acid reacts with 3-phosphonooxypyruvic acid.
- ammonia reacts with pyruvic acid.
- ADP reacts with 3-phosphoglyceric acid.
- glyoxylic acid reacts with L-alanine.
- 8-[(Aminomethyl)sulfanyl]-6-sulfanyloctanoic acid reacts with 5,6,7,8-tetrahydrofolic acid.
- L-alanine reacts with 3-hydroxypyruvic acid.
- L-serine reacts with 5,6,7,8-tetrahydrofolic acid, homocysteine, pyruvic acid.
- homocysteine reacts with glycine betaine.

Genes (26): AGXT, ALAS1, ALDH2, AMT, BHMT, CBS, CTH, DLD, DMGDH, GAMT, GARS1, GATM, GCAT, GLDC, GLYCTK, GNMT, MAOA, PHGDH, PSAT1, PSPH, SARDH, SARS1, SDS, SHMT1, SHMT2, SRR
Small molecules (49): (6R)-5,10-methylenetetrahydrofolate(2-); (R)-lipoic acid; 2-oxobutanoic acid; 2-oxoglutaric acid; 3-hydroxypyruvic acid; 3-phosphoglyceric acid; 3-phosphonooxypyruvic acid; 5,6,7,8-tetrahydrofolic acid; 5-aminolevulinic acid; 8-[(Aminomethyl)sulfanyl]-6-sulfanyloctanoic acid; ADP; ATP; Coenzyme A; D-glyceric acid; D-serine; L-2-amino-3-oxobutanoic acid; L-alanine; L-arginine; L-cystathionine; L-cysteine; L-glutamic acid; L-methionine; L-serine; N,N-dimethylglycine; NAD(+); NADH; O-phospho-L-serine; S-adenosyl-L-homocysteine; S-adenosyl-L-methionine; acetyl-CoA; adenosine 5'-monophosphate; aminoacetone; ammonia; carbon dioxide; creatine; dihydrolipoic acid; formaldehyde; glycine; glycine betaine; glyoxylic acid; guanidinoacetic acid; homocysteine; hydrogen peroxide; methylglyoxal; orotidine 5'-phosphate; pyruvic acid; sarcosine; succinyl-CoA; water

Pathway: Hyperglycinemia, Non-Ketotic